# Protoheme IX farnesyltransferase (gene CTAB, UniProt Q4L5D0, HMDBP13657); also called Heme B farnesyltransferase, Heme O synthase

Organism: Staphylococcus haemolyticus JCSC1435
EC: 2.5.1.141
Specific function: Converts heme B (protoheme IX) to heme O by substitution of the vinyl group on carbon 2 of heme B porphyrin ring with a hydroxyethyl farnesyl side group.
Domains: UbiA (PF01040)

## Pathways
Biosynthesis of cofactors (map01240); Biosynthesis of secondary metabolites (map01110); heme O biosynthesis; Oxidative phosphorylation (map00190); Porphyrin and chlorophyll metabolism (map00860)

## Associated metabolites
Hydroxyethyl

## Gene Ontology
Biological process: heme O biosynthetic process
Cellular component: plasma membrane; integral to membrane
Molecular function: protoheme IX farnesyltransferase activity

## References
PMID 16237012